5-methoxyindoleacetaldehyde (cpd23194) in ModelSEED biochemistry

formula C11H11NO2, charge 0, mass 189.0; SMILES COc1ccc2[nH]cc(CC=O)c2c1; InChIKey XVHHCGDXCDKKLH-UHFFFAOYSA-N

Synonyms: 2-(5-methoxy-1H-indol-3-yl)acetaldehyde

MetaCyc CPD-12019; ChEBI 166541

Formed in:
- H2O + O2 + 5-MeOT => NH3 + H2O2 + 5-methoxyindoleacetaldehyde (rxn21368, EC 1.4.3.4)
Consumed in:
- H2O + Acceptor + 5-methoxyindoleacetaldehyde <=> 5-Methoxyindoleacetate + Donor-H2 (rxn21369)
- 5-methoxyindoleacetaldehyde + Donor-H2 <=> Acceptor + 1H-indole-3-ethanol, 5-methoxy- (rxn21370)